A mathematical model

Component Circ_Environment
  values: HR = 77 ratepm
  hrf = HR / 0.06
Component LATiming
  beattime = (realtime - floor(realtime / hrf) * hrf) / 1000
Component LAElastanceFunction
  values: Esys = 0.145 elastance, Edia = 0.131 elastance, TsK = 0.2 ms
  Ts = TsK * sqrt(hrf / 1000)
  E_LA = {Edia + (Esys - Edia) * (1 - cos(pi * time / Ts)) / 2 if time >= 0 and time <= Ts; Edia + (Esys - Edia) * (1 + cos(2 * pi * (time - Ts) / Ts)) / 2 if time < 1.5 * Ts and time >= Ts; otherwise Edia}
Component LeftAtrium
  values: P_LA_ext = 0 mmHg, V_LA = 144.039 mL, V_LA_0 = 15 mL, R_LA = 0.01 resistance, sub_X_LA = 0 mL
  d(sub_X_LA)/dtime = (conc_X_PV * F_LA - conc_X_LA * F_LV) / 1000
  conc_X_LA = sub_X_LA / V_LA
  P_LA = E_LA * (V_LA - V_LA_0) + P_LA_ext
  F_LA = (P_PV - P_LA) / R_LA
  d(V_LA)/dtime = (F_LA - F_LV) / 1000
Component LVTiming
  values: PRint = 0.12 ms
  beattime = (realtime - floor(realtime / hrf) * hrf) / 1000 - PRint
Component LVElastanceFunction
  values: Esys = 5.6 elastance, Edia = 0.19 elastance, TsK = 0.35 second
  Ts = TsK * sqrt(hrf / 1000)
  E_LV = {Edia + (Esys - Edia) * (1 - cos(pi * time / Ts)) / 2 if time >= 0 and time <= Ts; Edia + (Esys - Edia) * (1 + cos(2 * pi * (time - Ts) / Ts)) / 2 if time < 1.5 * Ts and time >= Ts; otherwise Edia}
Component LeftVentricle
  values: pLVPext = 0 mmHg, V_LV = 118.753 mL, V_LV_0 = 30 mL, R_LV = 0.001 resistance, sub_X_LV = 0 mL
  fiber_stress = P_LV * (1 + 3 * V_LV / 200)
  d(sub_X_LV)/dtime = (conc_X_LA * F_LV - conc_X_LV * (F_AO + F_CO)) / 1000
  conc_X_LV = sub_X_LV / V_LV
  P_LV = E_LV * (V_LV - V_LV_0) + pLVPext
  F_LV = {(P_LA - P_LV) / R_LV if P_LA > P_LV; otherwise 0}
  d(V_LV)/dtime = (F_LV - F_AO - F_CO) / 1000
Component Aorta
  values: C_AO = 1.2 capacitance, L_AO = 5e-05 inductance, R_AO = 0.01 resistance, V_AO_0 = 200 mL, V_AO = 302.715 mL, F_AOalways = -6898.98 flow, sub_X_AO = 0 mL
  d(sub_X_AO)/dtime = (conc_X_LV * F_AO - conc_X_AO * (F_CR + F_AR)) / 1000
  conc_X_AO = sub_X_AO / V_AO
  d(F_AOalways)/dtime = (1 / L_AO * (P_LV - P_AO) - R_AO / L_AO * F_AOalways) / 1000
  F_AO = {F_AOalways if P_LV > P_AO; otherwise 0}
  d(V_AO)/dtime = (F_AO - F_AR - F_CR) / 1000
  P_AO = 1 / C_AO * (V_AO - V_AO_0)
Component CoronaryCirc
  values: R_CO = 1 resistance, R_COV = 0.2 resistance, V_CO_0 = 10 mL, C_CO = 0.1 capacitance, V_CO = 11.4012 mL, sub_X_CO = 0 mL
  d(sub_X_CO)/dtime = (conc_X_LV * F_CO - conc_X_CO * F_COV) / 1000
  conc_X_CO = sub_X_CO / V_CO
  d(V_CO)/dtime = (F_CO - F_COV) / 1000
  P_CO = 1 / C_CO * (V_CO - V_CO_0)
  F_CO = {(P_LV - P_CO) / R_CO if P_LV > P_CO; otherwise 0}
  F_COV = (P_CO - P_RA) / R_COV
Component CarotidCirc
  values: R_CR = 5 resistance, R_CRV = 0.02 resistance, V_CR_0 = 10 mL, C_CR = 1 capacitance, V_CR = 27.2148 mL, sub_X_CR = 0 mL, D_CRtissue = 1 flow, V_CRtissue = 1 mL, sub_X_CRtissue = 0 mL
  conc_X_CRtissue = sub_X_CRtissue / V_CRtissue
  d(sub_X_CRtissue)/dtime = (conc_X_CR - conc_X_CRtissue) * D_CRtissue / 1000
  d(sub_X_CR)/dtime = (conc_X_AO * F_CR - conc_X_CR * F_CRV - (conc_X_CR - conc_X_CRtissue) * D_CRtissue) / 1000
  conc_X_CR = sub_X_CR / V_CR
  d(V_CR)/dtime = (F_CR - F_CRV) / 1000
  P_CR = 1 / C_CR * (V_CR - V_CR_0)
  F_CR = (P_AO - P_CR) / R_CR
  F_CRV = (P_CR - P_VC) / R_CRV
Component Arteries
  values: R_AR = 1.5 resistance, C_AR = 0.5 capacitance, V_AR_0 = 370 mL, V_AR = 383.557 mL, sub_X_AR = 0 mL
  d(sub_X_AR)/dtime = (conc_X_AO * F_AR - conc_X_AR * (F_SK + F_AD + F_MU + F_GI + F_LI + F_KI + F_OT)) / 1000
  conc_X_AR = sub_X_AR / V_AR
  d(V_AR)/dtime = (F_AR - F_AD - F_MU - F_GI - F_LI - F_KI - F_OT - F_SK) / 1000
  P_AR = 1 / C_AR * (V_AR - V_AR_0)
  F_AR = (P_AO - P_AR) / R_AR
Component Adipose
  values: C_AD = 1.81 capacitance, R_AD = 1 resistance, R_ADV = 0.33 resistance, V_AD_0 = 75 mL, V_AD = 111.639 mL, sub_X_AD = 0 mL
  d(sub_X_AD)/dtime = (conc_X_AR * F_AD - conc_X_AD * F_ADV) / 1000
  conc_X_AD = sub_X_AD / V_AD
  d(V_AD)/dtime = (F_AD - F_ADV) / 1000
  F_ADV = (P_AD - P_VE) / R_ADV
  P_AD = 1 / C_AD * (V_AD - V_AD_0)
  F_AD = (P_AR - P_AD) / R_AD
Component Muscle
  values: C_MU = 1.81 capacitance, R_MU = 1 resistance, R_MUV = 0.33 resistance, V_MU_0 = 75 mL, V_MU = 111.639 mL, sub_X_MU = 0 mL
  d(sub_X_MU)/dtime = (conc_X_AR * F_MU - conc_X_MU * F_MUV) / 1000
  conc_X_MU = sub_X_MU / V_MU
  d(V_MU)/dtime = (F_MU - F_MUV) / 1000
  F_MUV = (P_MU - P_VE) / R_MUV
  P_MU = 1 / C_MU * (V_MU - V_MU_0)
  F_MU = (P_AR - P_MU) / R_MU
Component GutIntestine
  values: C_GI = 1.81 capacitance, R_GI = 1 resistance, R_GIV = 0.33 resistance, V_GI_0 = 75 mL, V_GI = 111.639 mL, sub_X_GI = 0 mL
  d(sub_X_GI)/dtime = (conc_X_AR * F_GI - conc_X_GI * F_GIV) / 1000
  conc_X_GI = sub_X_GI / V_GI
  d(V_GI)/dtime = (F_GI - F_GIV) / 1000
  F_GIV = (P_GI - P_LI) / R_GIV
  P_GI = 1 / C_GI * (V_GI - V_GI_0)
  F_GI = (P_AR - P_GI) / R_GI
Component Liver
  values: C_LI = 1.81 capacitance, R_LI = 1 resistance, R_LIV = 0.33 resistance, V_LI_0 = 75 mL, V_LI = 111.639 mL, sub_X_LI = 0 mL, metabolism = 0 flow
  d(sub_X_LI)/dtime = (conc_X_GI * F_GIV + conc_X_AR * F_LI - conc_X_LI * F_LIV + conc_X_LI * metabolism) / 1000
  conc_X_LI = sub_X_LI / V_LI
  d(V_LI)/dtime = (F_GIV + F_LI - F_LIV) / 1000
  F_LIV = (P_LI - P_VE) / R_LIV
  P_LI = 1 / C_LI * (V_LI - V_LI_0)
  F_LI = (P_AR - P_LI) / R_LI
Component Kidney
  values: C_KI = 1.81 capacitance, R_KI = 1 resistance, V_KI_0 = 75 mL, R_KIV = 0.33 resistance, V_KI = 111.639 mL, sub_X_KI = 0 mL
  d(sub_X_KI)/dtime = (conc_X_AR * F_KI - conc_X_KI * F_KIV) / 1000
  conc_X_KI = sub_X_KI / V_KI
  d(V_KI)/dtime = (F_KI - F_KIV) / 1000
  F_KIV = (P_KI - P_VE) / R_KIV
  P_KI = 1 / C_KI * (V_KI - V_KI_0)
  F_KI = (P_AR - P_KI) / R_KI
Component Skin
  values: C_SK = 1.81 capacitance, R_SK = 1 resistance, R_SKV = 0.33 resistance, V_SK_0 = 75 mL, V_SK = 111.639 mL, sub_X_SK = 0 mL
  d(sub_X_SK)/dtime = (conc_X_AR * F_SK - conc_X_SK * F_SKV) / 1000
  conc_X_SK = sub_X_SK / V_SK
  d(V_SK)/dtime = (F_SK - F_SKV) / 1000
  F_SKV = (P_SK - P_VE) / R_SKV
  P_SK = 1 / C_SK * (V_SK - V_SK_0)
  F_SK = (P_AR - P_SK) / R_SK
Component OtherTissue
  values: C_OT = 1.81 capacitance, R_OT = 1 resistance, R_OTV = 0.33 resistance, V_OT_0 = 75 mL, V_OT = 111.639 mL, sub_X_OT = 0 mL
  d(sub_X_OT)/dtime = (conc_X_AR * F_OT - conc_X_OT * F_OTV) / 1000
  conc_X_OT = sub_X_OT / V_OT
  d(V_OT)/dtime = (F_OT - F_OTV) / 1000
  F_OTV = (P_OT - P_VE) / R_OTV
  P_OT = 1 / C_OT * (V_OT - V_OT_0)
  F_OT = (P_AR - P_OT) / R_OT
Component Veins
  values: R_VEV = 0.0223 resistance, V_VE = 833.292 mL, C_VE = 13.24 capacitance, V_VE_0 = 596 mL, sub_X_VE = 5 mL
  d(sub_X_VE)/dtime = (conc_X_SK * F_SKV + conc_X_AD * F_ADV + conc_X_MU * F_MUV + conc_X_LI * F_LIV + conc_X_KI * F_KIV + conc_X_OT * F_OTV - conc_X_VE * F_VEV) / 1000
  conc_X_VE = sub_X_VE / V_VE
  F_VE = F_SKV + F_ADV + F_MUV + F_LIV + F_KIV + F_OTV
  d(V_VE)/dtime = (F_VE - F_VEV) / 1000
  P_VE = 1 / C_VE * (V_VE - V_VE_0)
  F_VEV = (P_VE - P_VC) / R_VEV
Component VenaCava
  values: R_VCV = 0.0267 resistance, V_VC = 1849.94 mL, V_VC_0 = 600 mL, C_VC = 73.88 capacitance, sub_X_VC = 0 mL
  d(sub_X_VC)/dtime = (conc_X_VE * F_VEV + conc_X_CR * F_CRV - conc_X_VC * F_VCV) / 1000
  conc_X_VC = sub_X_VC / V_VC
  F_VC = F_CRV + F_VEV
  F_VCV = (P_VC - P_RA) / R_VCV
  d(V_VC)/dtime = (F_VC - F_VCV) / 1000
  P_VC = 1 / C_VC * (V_VC - V_VC_0)
Component RATiming
  beattime = (realtime - floor(realtime / hrf) * hrf) / 1000
Component RAElastanceFunction
  values: Esys = 0.11 elastance, Edia = 0.099 elastance, TsK = 0.2 second
  Ts = TsK * sqrt(hrf / 1000)
  E_RA = {Edia + (Esys - Edia) * (1 - cos(pi * time / Ts)) / 2 if time >= 0 and time <= Ts; Edia + (Esys - Edia) * (1 + cos(2 * pi * (time - Ts) / Ts)) / 2 if time < 1.5 * Ts and time >= Ts; otherwise Edia}
Component RightAtrium
  values: P_RA_ext = 0 mmHg, V_RA = 152.151 mL, V_RA_0 = 15 mL, sub_X_RA = 0 mL
  d(sub_X_RA)/dtime = (conc_X_VC * F_VCV + conc_X_CO * F_COV - conc_X_RA * F_RV) / 1000
  conc_X_RA = sub_X_RA / V_RA
  P_RA = E_RA * (V_RA - V_RA_0) + P_RA_ext
  F_RA = F_VCV + F_COV
  d(V_RA)/dtime = (F_RA - F_RV) / 1000
Component RVTiming
  values: PRinterval = 0.12 second
  beattime = (realtime - floor(realtime / hrf) * hrf) / 1000 - PRinterval
Component RVElastanceFunction
  values: Esys = 0.67 elastance, Edia = 0.104 elastance, TsK = 0.35 second
  Ts = TsK * sqrt(hrf / 1000)
  E_RV = {Edia + (Esys - Edia) * (1 - cos(pi * time / Ts)) / 2 if time >= 0 and time <= Ts; Edia + (Esys - Edia) * (1 + cos(2 * pi * (time - Ts) / Ts)) / 2 if time < 1.5 * Ts and time >= Ts; otherwise Edia}
Component RightVentricle
  values: P_RV_ext = 0 mmHg, V_RV = 154.338 mL, V_RV_0 = 25 mL, R_RV = 0.002 resistance, sub_X_RV = 0 mL
  d(sub_X_RV)/dtime = (conc_X_RA * F_RV - conc_X_RV * F_PA) / 1000
  conc_X_RV = sub_X_RV / V_RV
  P_RV = E_RV * (V_RV - V_RV_0) + P_RV_ext
  F_RV = {(P_RA - P_RV) / R_RV if P_RA > P_RV; otherwise 0}
  d(V_RV)/dtime = (F_RV - F_PA) / 1000
Component PulmonaryArtery
  values: R_PA = 0.0227 resistance, C_PA = 2.222 capacitance, V_PA_0 = 50 mL, V_PA = 112.059 mL, sub_X_PA = 0 mL
  d(sub_X_PA)/dtime = (conc_X_RV * F_PA - conc_X_PA * F_Pa) / 1000
  conc_X_PA = sub_X_PA / V_PA
  F_PA = {(P_RV - P_PA) / R_PA if P_RV > P_PA; otherwise 0}
  d(V_PA)/dtime = (F_PA - F_Pa) / 1000
  P_PA = 1 / C_PA * (V_PA - V_PA_0)
Component PulmonaryArteries
  values: V_Pa = 66.9911 mL, C_Pa = 1.481 capacitance, R_Pa = 0.053 resistance, V_Pa_0 = 30 mL, sub_X_Pa = 0 mL
  d(sub_X_Pa)/dtime = (conc_X_PA * F_Pa - conc_X_Pa * (F_PC + F_SH)) / 1000
  conc_X_Pa = sub_X_Pa / V_Pa
  d(V_Pa)/dtime = (F_Pa - F_PC - F_SH) / 1000
  P_Pa = 1 / C_Pa * (V_Pa - V_Pa_0)
  F_Pa = (P_PA - P_Pa) / R_Pa
Component Shunt
  values: R_SH = 2 resistance
  F_SH = (P_Pa - P_PC) / R_SH
Component PulmonaryCapillaries
  values: C_PC = 1.778 capacitance, R_PC = 0.0379 resistance, R_PCV = 0.0379 resistance, V_PC_0 = 53 mL, V_PC = 91.7784 mL, sub_X_PC = 0 mL
  d(sub_X_PC)/dtime = (conc_X_Pa * F_PC - conc_X_PC * F_PCV) / 1000
  conc_X_PC = sub_X_PC / V_PC
  d(V_PC)/dtime = (F_PC - F_PCV) / 1000
  P_PC = 1 / C_PC * (V_PC - V_PC_0)
  F_PC = (P_Pa - P_PC) / R_PC
  F_PCV = (P_PC - P_PV) / R_PCV
Component PulmonaryVein
  values: C_PV = 5 capacitance, V_PV_0 = 150 mL, V_PV = 239.259 mL, sub_X_PV = 0 mL
  d(sub_X_PV)/dtime = (conc_X_PC * F_PCV + conc_X_Pa * F_SH - conc_X_PV * F_LA) / 1000
  conc_X_PV = sub_X_PV / V_PV
  F_PV = F_PCV + F_SH
  d(V_PV)/dtime = (F_PV - F_LA) / 1000
  P_PV = 1 / C_PV * (V_PV - V_PV_0)

This is Computational modeling of cardiovascular response to orthostatic stress (CellML model, repository ModelEngineering/ExplorerSB).

Publication: PMID 11842064

This CellML model runs in both COR and PCEnv. The units have been checked and they balance. This is a lumped parameter model for cardiac activation based on the work of Heldt et al. 2002. This CellMl model represents a structurally complete model of a lumped parameter, physiologically-based circulatory system. It uses the Heldt et al activation function and extends the lumped parameter circulation model such that the circulation through organs is represented. The circulation includes pressures, flows, and transport of a simple substance 'x' which is neither metabolised or excreted. The parameter values for resistors, capacitors, or inductors are not quite right as the flows are not distributed according to other studies and the time-course of substance around the circuit is not correct either - hence it is just structurally correct.
ABSTRACT: The objective of this study is to develop a model of the cardiovascular system capable of simulating the short-term (less than or equal to 5 min) transient and steady-state hemodynamic responses to head-up tilt and lower body negative pressure. The model consists of a closed-loop lumped-parameter representation of the circulation connected to set-point models of the arterial and cardiopulmonary baroreflexes. Model parameters are largely based on literature values. Model verification was performed by comparing the simulation output under baseline conditions and at different levels of orthostatic stress to sets of population-averaged hemodynamic data reported in the literature. On the basis of experimental evidence, we adjusted some model parameters to simulate experimental data. Orthostatic stress simulations are not statistically different from experimental data (two-sided test of significance with Bonferroni adjustment for multiple comparisons). Transient response characteristics of heart rate to tilt also compare well with reported data. A case study is presented on how the model is intended to be used in the future to investigate the effects of post-spaceflight orthostatic intolerance.
The original paper reference is cited below:
Computational modeling of cardiovascular response to orthostatic stress, T. Heldt, E.B. Shim, R.D. Kamm, and R.G. Mark, 2002, Journal of Applied Physiology, 92, 1239-1254. PubMed ID: 11842064